RHEA:65552: a beta-D-galactosyl-(1->4)-beta-D-glucosyl-(1<->1)-ceramide + H2O = lactose + an N-acyl-sphingoid base

Participants:
- a beta-D-galactosyl-(1->4)-beta-D-glucosyl-(1<->1)-ceramide [β-D-galactosyl-(1→4)-β-D-glucosyl-(1↔1)-ceramide]: CHEBI:79208; formula C16H27NO13R2, charge 0; SMILES *C(=O)N[C@@H](CO[C@@H]1O[C@H](CO)[C@@H](O[C@@H]2O[C@H](CO)[C@H](O)[C@H](O)[C@H]2O)[C@H](O)[C@H]1O)[C@@H](*)O
- H2O [water]: CHEBI:15377; formula H2O, charge 0; SMILES O
- lactose: CHEBI:17716; formula C12H22O11, charge 0; SMILES OC[C@H]1O[C@@H](O[C@H]2[C@H](O)[C@@H](O)C(O)O[C@@H]2CO)[C@H](O)[C@@H](O)[C@H]1O
- an N-acyl-sphingoid base [N-acylsphingoid]: CHEBI:83273; formula C4H7NO3R2, charge 0; SMILES [1*][C@@H](O)[C@H](CO)NC([2*])=O
Reaction SMILES (left to right): *C(=O)N[C@@H](CO[C@@H]1O[C@H](CO)[C@@H](O[C@@H]2O[C@H](CO)[C@H](O)[C@H](O)[C@H]2O)[C@H](O)[C@H]1O)[C@@H](*)O.[H]O[H]>>OC[C@H]1O[C@@H](O[C@H]2[C@H](O)[C@@H](O)C(O)O[C@@H]2CO)[C@H](O)[C@@H](O)[C@H]1O.[1*][C@@H](O)[C@H](CO)NC([2*])=O
Status: approved, chemically balanced.
Gene Ontology function: GO:0047876 endoglycosylceramidase activity
Specific form of: an oligoglycosyl-(1->4)-beta-D-glucosyl-(1<->1)-ceramide + H2O = an oligoglycosyl-(1->4)-D-glucose + an N-acyl-sphingoid base (RHEA:22288)
General form of 1 reaction(s):
- a beta-D-Gal-(1->4)-beta-D-Glc-(1<->1)-Cer(d18:1(4E)) + H2O = lactose + an N-acylsphing-4-enine (RHEA:86923)

Enzymes curated in Swiss-Prot (1 proteins, 1 organisms):
- Rhodococcus equi (strain 103S) (Prescottella equi): REQ_38260, Endoglycoceramidase I (A0A3S5YBC7; physiological direction left-to-right; experimental; PMID:28179425)

Literature: PMID:28179425
